Caption: Ras trafficking routes among subcellular compartments. Ras proteins, synthesized in cytoplasmic polysomes, are farnesylated and bind to the endoplasmic reticulum (ER), where they are processed (dark blue arrows). Therein, H-Ras and N-Ras are palmitoylated and subsequently translocated to the Golgi complex (GC) and to recycling endosomes from where they are transported, via vesicular transport, to their final destination in plasma membrane (PM) lipid rafts and disordered membrane microdomains (light blue arrows). K-Ras4B is transported by an unknown mechanism, probably mediated by microtubules to disordered membrane microdomains at the PM (brown arrow). At the PM, H-Ras can diffuse between lipid rafts and disordered membrane microdomains depending on its activation state (red arrow). At the PM, H-Ras and N-Ras are depalmitoylated and sent back to the GC, closing the acylation cycle (light blue arrows). The trafficking mechanism is unclear and could involve RhoGDI-like chaperones. H-Ras and N-Ras can also be internalized through the endocytic pathway via endosomes (dashed orange arrow). At the PM, K-Ras4B can be phosphorylated by protein kinase C (PKC), dislodging it from the PM to endomembranes, particularly mitochondria (green arrow). Also at the PM, H-Ras and N-Ras can be ubiquitinated, promoting their association to endosomes (purple arrow). Calmodulin binding to K-Ras4B at the PM brings about its recruitment to endosomes and the GC (orange arrow).
Paper: Ras, an Actor on Many Stages. Imanol Arozarena, et al. Genes Cancer. 2011 Mar;2(3):182-194. PMC3128639, F1
Pathway figure: Ras trafficking routes among subcellular compartments
